Curated chemical-gene interactions, Comparative Toxicogenomics Database (part 35 of 50)
Organism: Mus musculus

- fucoxanthin analog inhibits the reaction [the compound results in increased expression of TNF mRNA] (PMID 22735499)
- fucoxanthin analog inhibits the reaction [the compound results in increased expression of TNF protein] (PMID 22735499)
- fucoxanthin inhibits the reaction [the compound results in increased expression of and results in increased secretion of TNF protein] (PMID 35616142)
- Fulvestrant inhibits the reaction [Estrogens inhibits the reaction [the compound results in increased expression of TNF mRNA]] (PMID 17850464)
- Fulvestrant inhibits the reaction [Estrogens inhibits the reaction [the compound results in increased expression of TNF protein]] (PMID 17850464)
- [Galactosamine co-treated with the compound] results in increased expression of TNF mRNA (PMID 22107987)
- [Galactosamine co-treated with the compound] results in increased expression of TNF protein (PMID 17602819, 20558151)
- Gallic Acid inhibits the reaction [the compound results in increased secretion of TNF protein] (PMID 31306686)
- ganoderic acid A inhibits the reaction [the compound results in increased expression of TNF mRNA] (PMID 39111524)
- ganoderic acid A inhibits the reaction [the compound results in increased expression of TNF protein] (PMID 39111524)
- Gemfibrozil inhibits the reaction [the compound results in increased secretion of TNF protein] (PMID 15968640)
- genipin inhibits the reaction [the compound results in increased expression of TNF protein] (PMID 22687549)
- Genistein affects the reaction [the compound results in increased expression of TNF] (PMID 18720166)
- Genistein inhibits the reaction [the compound results in increased expression of TNF mRNA] (PMID 24491678)
- Genistein inhibits the reaction [the compound results in increased expression of TNF protein] (PMID 24491678)
- Genistein inhibits the reaction [the compound results in increased secretion of TNF protein] (PMID 16934226)
- Gentamicins inhibits the reaction [the compound results in increased expression of TNF protein] (PMID 17699551)
- Gentamicins promotes the reaction [the compound results in increased expression of TNF mRNA] (PMID 17442725, 17699551)
- Gentamicins promotes the reaction [the compound results in increased expression of TNF protein] (PMID 17442725)
- gentiopicroside inhibits the reaction [[Galactosamine co-treated with the compound] results in increased expression of TNF protein] (PMID 20558151)
- geranylgeranyl pyrophosphate inhibits the reaction [Simvastatin promotes the reaction [[the compound co-treated with TNF] results in increased abundance of Nitric Oxide]] (PMID 17729120)
- gigantol inhibits the reaction [the compound results in increased expression of TNF mRNA] (PMID 16924582)
- gigantol inhibits the reaction [the compound results in increased expression of TNF protein] (PMID 16924582)
- Ginkgo biloba extract inhibits the reaction [the compound results in increased expression of TNF protein] (PMID 11543732)
- ginsenoside Re inhibits the reaction [the compound results in increased expression of TNF protein] (PMID 22849695)
- ginsenoside Re inhibits the reaction [the compound results in increased secretion of TNF protein] (PMID 22494059)
- ginsenoside Rg1 inhibits the reaction [the compound results in increased expression of TNF] (PMID 22214447)
- ginsenoside Rg1 inhibits the reaction [the compound results in increased secretion of TNF protein] (PMID 30918470)
- ginsenoside Rg3 inhibits the reaction [[the compound co-treated with Adenosine Triphosphate] results in increased secretion of TNF protein] (PMID 33050067)
- ginsenoside Rg3 inhibits the reaction [the compound results in increased expression of TNF mRNA] (PMID 33050067)
- Glucosamine analog inhibits the reaction [the compound results in increased expression of and results in increased secretion of TNF protein] (PMID 18786831)
- Glucosamine analog inhibits the reaction [the compound results in increased expression of TNF protein] (PMID 18205790)
- Glucosamine inhibits the reaction [the compound results in increased expression of TNF mRNA] (PMID 20737476)
- glutamyl-(2-(((3,4-dihydro-2,5,7,8-tetramethyl-2-(4,8,12-trimethyltridecyl)-2H-1-benzopyran-6-yl)oxy)carbonyl)-3-((2-(1H-indol-3-yl)ethyl)amino)-3-oxopropyl)-cysteinyl-glycine sodium salt inhibits the reaction [the compound results in increased expression of TNF mRNA] (PMID 21276822)
- glutamyl-(2-(((3,4-dihydro-2,5,7,8-tetramethyl-2-(4,8,12-trimethyltridecyl)-2H-1-benzopyran-6-yl)oxy)carbonyl)-3-((2-(1H-indol-3-yl)ethyl)amino)-3-oxopropyl)-cysteinyl-glycine sodium salt inhibits the reaction [the compound results in increased secretion of TNF protein] (PMID 21276822)
- glyceryl-isoeugenol inhibits the reaction [the compound results in increased secretion of TNF protein] (PMID 21658309)
- Glycyrrhiza glabra extract inhibits the reaction [the compound results in increased expression of TNF protein] (PMID 37115471)
- Glycyrrhiza glabra extract inhibits the reaction [the compound results in increased secretion of TNF protein] (PMID 37115471)
- Go 6976 inhibits the reaction [the compound results in increased expression of TNF protein] (PMID 22102721)
- goniothalamin inhibits the reaction [the compound results in increased expression of TNF protein] (PMID 37477137)
- GSK1210151A inhibits the reaction [the compound results in increased expression of TNF mRNA] (PMID 25778533)
- GSK1210151A inhibits the reaction [the compound results in increased secretion of TNF protein] (PMID 25778533)
- Guanidines analog inhibits the reaction [[the compound co-treated with TNF] results in increased abundance of Nitric Oxide] (PMID 17729120)
- Guanidines inhibits the reaction [Simvastatin promotes the reaction [[the compound co-treated with TNF] results in increased abundance of Nitric Oxide]] (PMID 17729120)
- gypenoside LXXV inhibits the reaction [[the compound co-treated with Adenosine Triphosphate] results in increased secretion of TNF protein] (PMID 33050067)
- gypenoside LXXV inhibits the reaction [the compound results in increased expression of TNF mRNA] (PMID 33050067)
- Hemin inhibits the reaction [[the compound co-treated with Galactosamine] results in increased expression of TNF protein] (PMID 35691465)
- hesperetin analog inhibits the reaction [the compound results in increased expression of TNF mRNA] (PMID 28428136)
- hesperetin analog inhibits the reaction [the compound results in increased expression of TNF protein] (PMID 28428136)
- hesperetin inhibits the reaction [the compound results in increased secretion of TNF protein] (PMID 16934226, 28428136)
- Hesperidin inhibits the reaction [the compound results in increased expression of TNF protein] (PMID 17400256)
- hinokiflavone inhibits the reaction [the compound results in increased secretion of TNF protein] (PMID 29673161)
- hinokiresinol inhibits the reaction [the compound results in increased expression of TNF mRNA] (PMID 30322157)
- hinokiresinol inhibits the reaction [the compound results in increased expression of TNF protein] (PMID 30322157)
- homoeriodictyol inhibits the reaction [the compound results in increased expression of TNF mRNA] (PMID 31850465)
- homoeriodictyol inhibits the reaction [the compound results in increased secretion of TNF protein] (PMID 31850465)
- HU 211 inhibits the reaction [the compound results in increased expression of TNF] (PMID 9353414)
- Huang Qi inhibits the reaction [the compound results in increased expression of TNF mRNA] (PMID 24244327)
- Huang Qi inhibits the reaction [the compound results in increased expression of TNF protein] (PMID 24244327)
- Hydrogen Peroxide inhibits the reaction [N-bromotaurine inhibits the reaction [the compound results in increased secretion of TNF protein]] (PMID 15723204)
- hydroquinone inhibits the reaction [the compound results in increased expression of TNF mRNA] (PMID 19148301, 20054000)
- hydroquinone inhibits the reaction [the compound results in increased expression of TNF protein] (PMID 17464197)
- hydroquinone inhibits the reaction [the compound results in increased secretion of TNF protein] (PMID 19148301)
- hydroquinone metabolite inhibits the reaction [[the compound co-treated with Galactosamine] results in increased expression of TNF protein] (PMID 20054000)
- hydroxyethyl methacrylate inhibits the reaction [the compound results in increased secretion of TNF protein] (PMID 28188892)
- hydroxyethyl methacrylate promotes the reaction [the compound results in increased secretion of TNF protein] (PMID 23182953)
- hydroxygenkwanin affects the reaction [the compound affects the secretion of TNF protein] (PMID 38719169)
- Ibuprofen affects the reaction [the compound results in increased expression of TNF mRNA] (PMID 9281604)
- Ibuprofen analog promotes the reaction [the compound results in increased secretion of TNF protein] (PMID 10903797)
- Ibuprofen inhibits the reaction [the compound results in increased secretion of TNF protein] (PMID 9281604)
- icariin inhibits the reaction [the compound results in increased expression of TNF mRNA] (PMID 20686223)
- icariin inhibits the reaction [the compound results in increased expression of TNF protein] (PMID 20686223)
- indirubin-3'-monoxime inhibits the reaction [the compound results in increased secretion of TNF protein] (PMID 21948866)
- indole-3-carbinol inhibits the reaction [the compound results in increased secretion of TNF protein] (PMID 21948866)
- [Indomethacin co-treated with the compound] results in increased secretion of TNF protein (PMID 17328244)
- Indomethacin inhibits the reaction [[Galactosamine co-treated with the compound] results in increased expression of TNF mRNA] (PMID 22107987)
- [Industrial Waste co-treated with the compound] affects the expression of TNF mRNA (PMID 32339640)
- [Inorganic Chemicals co-treated with the compound] affects the expression of TNF mRNA (PMID 32339640)
- intybin inhibits the reaction [the compound results in increased expression of TNF mRNA] (PMID 33377310)
- intybin inhibits the reaction [the compound results in increased expression of TNF protein] (PMID 33377310)
- iprodione inhibits the reaction [the compound results in increased secretion of TNF protein] (PMID 33226166)
- Isoproterenol inhibits the reaction [the compound results in increased expression of TNF protein] (PMID 9038718)
- isostevic acid metabolite inhibits the reaction [the compound results in increased expression of TNF mRNA] (PMID 22226038)
- Isothiocyanates inhibits the reaction [the compound results in increased expression of TNF mRNA] (PMID 19159619)
- (+)-JQ1 compound inhibits the reaction [the compound results in increased expression of TNF] (PMID 25778533)
- jujuboside A affects the reaction [[Midazolam co-treated with the compound] affects the expression of TNF protein] (PMID 37330271)
- jujuboside A inhibits the reaction [the compound results in increased expression of TNF mRNA] (PMID 37330271)
- jujuboside A inhibits the reaction [the compound results in increased expression of TNF protein] (PMID 37330271)
- [kaempferol-3-O-rutinoside co-treated with VEGFC protein] inhibits the reaction [the compound results in increased secretion of TNF protein] (PMID 33157413)
- kaempferol-3-O-rutinoside promotes the reaction [VEGFC protein inhibits the reaction [the compound results in increased secretion of TNF protein]] (PMID 33157413)
- kaempferol 7-O-glucoside inhibits the reaction [the compound results in increased expression of TNF mRNA] (PMID 29470957)
- kaempferol 7-O-glucoside inhibits the reaction [the compound results in increased secretion of TNF protein] (PMID 29470957)
- kaempferol inhibits the reaction [the compound results in increased expression of TNF mRNA] (PMID 30769083)
- kaempferol inhibits the reaction [the compound results in increased expression of TNF protein] (PMID 30769083, 36243145)
- kaempferol inhibits the reaction [the compound results in increased secretion of TNF protein] (PMID 16934226, 30769083, 31306686)
- Ketamine inhibits the reaction [the compound results in increased expression of TNF mRNA] (PMID 19540866)
- Ketoprofen analog promotes the reaction [the compound results in increased expression of TNF mRNA] (PMID 10903797)
- Ketoprofen analog promotes the reaction [the compound results in increased secretion of TNF protein] (PMID 10903797)
- kukoamine B inhibits the reaction [the compound results in increased expression of and results in increased secretion of TNF protein] (PMID 25665611, 25667619, 27542278)
- lactacystin inhibits the reaction [the compound results in increased expression of TNF protein] (PMID 18809656)
- Lentinan inhibits the reaction [the compound results in increased expression of TNF mRNA] (PMID 22102286)
- Lentinan inhibits the reaction [the compound results in increased expression of TNF protein] (PMID 22102286)
- licochalcone B analog inhibits the reaction [the compound results in increased expression of TNF mRNA] (PMID 25451593)
- licochalcone B analog inhibits the reaction [the compound results in increased secretion of TNF protein] (PMID 25451593)
- liensinine inhibits the reaction [the compound results in increased expression of TNF mRNA] (PMID 38692452)
- linderalactone inhibits the reaction [the compound results in increased expression of TNF mRNA] (PMID 37741124)
- linderalactone inhibits the reaction [the compound results in increased secretion of TNF protein] (PMID 37741124)
- the compound affects the localization of and affects the activity of TNF protein (PMID 11772408)
- [the compound co-treated with 1,4-bis(2-(3,5-dichloropyridyloxy))benzene] results in increased expression of TNF mRNA (PMID 22466549)
- [the compound co-treated with Adenosine Triphosphate] results in increased expression of TNF protein (PMID 23430110)
- [the compound co-treated with Adenosine Triphosphate] results in increased secretion of TNF protein (PMID 33050067)
- [the compound co-treated with bavachinin] results in increased expression of TNF mRNA (PMID 38969277)
- [the compound co-treated with bavachinin] results in increased expression of TNF protein (PMID 38969277)
- [the compound co-treated with Benzo(a)pyrene] results in increased expression of TNF mRNA (PMID 22466549)
- [the compound co-treated with benzyloxycarbonyl-valyl-alanyl-aspartic acid] results in increased expression of and results in increased secretion of TNF protein (PMID 29496522)
- [the compound co-treated with deoxynivalenol] results in increased expression of TNF protein (PMID 10344227, 11922776, 28935500)
- [the compound co-treated with Galactosamine] results in increased expression of TNF mRNA (PMID 15486963, 35691465)
- [the compound co-treated with Galactosamine] results in increased expression of TNF protein (PMID 15486963, 20054000, 32453893)
- [the compound co-treated with Galactose] results in increased expression of TNF protein (PMID 34416243)
- [the compound co-treated with Hexachlorocyclohexane] results in increased expression of TNF protein (PMID 28177269)
- [the compound co-treated with indirubin-3'-monoxime] results in decreased secretion of TNF protein (PMID 21948866)
- [the compound co-treated with indole-3-carbinol] results in decreased secretion of TNF protein (PMID 21948866)
- [the compound co-treated with Nigericin] results in increased expression of TNF protein (PMID 23430110)
- [the compound co-treated with ochratoxin A] results in increased expression of TNF protein (PMID 28935500)
- [the compound co-treated with Pregnenolone Carbonitrile] results in increased expression of TNF mRNA (PMID 22466549)
- [the compound co-treated with Thioglycolates] results in increased expression of TNF mRNA (PMID 22698256)
- [the compound co-treated with TNF] results in increased abundance of Nitric Oxide (PMID 17729120)
- [the compound co-treated with trovafloxacin] results in increased expression of TNF mRNA (PMID 32035082)
- [the compound co-treated with Zymosan] results in decreased expression of TNF protein (PMID 16880258)
- [the compound co-treated with Zymosan] results in increased expression of TNF mRNA (PMID 15213630)
- the compound inhibits the reaction [Amiloride results in increased expression of TNF] (PMID 21356098)
- the compound inhibits the reaction [Dexamethasone results in increased expression of TNF] (PMID 21356098)
- the compound inhibits the reaction [Quercetin results in increased expression of TNF] (PMID 21356098)
- the compound inhibits the reaction [Riboflavin results in increased expression of TNF] (PMID 21356098)
- the compound inhibits the reaction [tocotrienol, delta results in increased expression of TNF] (PMID 21356098)
- the compound promotes the reaction [deoxynivalenol results in increased expression of TNF mRNA] (PMID 16009389, 16687389)
- the compound promotes the reaction [deoxynivalenol results in increased expression of TNF protein] (PMID 16009389)
- the compound promotes the reaction [Dextran Sulfate results in increased expression of TNF protein] (PMID 31442584)
- the compound promotes the reaction [Dinitrochlorobenzene results in increased expression of TNF mRNA] (PMID 16687389)
- the compound promotes the reaction [manganese chloride results in increased expression of TNF protein] (PMID 15601679)
- the compound promotes the reaction [manganese sulfate results in increased expression of TNF protein] (PMID 15601679)
- the compound promotes the reaction [Polystyrenes results in increased expression of TNF mRNA] (PMID 35833596)
- the compound promotes the reaction [Polystyrenes results in increased expression of TNF protein] (PMID 35833596)
- the compound promotes the reaction [Propanil results in increased expression of TNF protein] (PMID 7679225)
- the compound promotes the reaction [satratoxin G results in increased expression of TNF mRNA] (PMID 16687389)
- the compound promotes the reaction [Shiga Toxin results in increased expression of TNF mRNA] (PMID 16687389)
- the compound promotes the reaction [Zearalenone results in increased expression of TNF mRNA] (PMID 16687389)
- the compound promotes the reaction [[ZFP36 protein binds to YWHAQ protein] which results in decreased degradation of TNF mRNA] (PMID 15014438)
- the compound results in increased expression of and results in increased activity of TNF protein (PMID 21200322)
- the compound results in increased expression of and results in increased secretion of TNF protein (PMID 17475668, 18786831, 21383241)
- lipoxin A4 inhibits the reaction [the compound results in increased expression of TNF mRNA] (PMID 21831303)
- lipoxin A4 inhibits the reaction [the compound results in increased secretion of TNF protein] (PMID 21831303)
- loganin inhibits the reaction [the compound results in increased expression of TNF mRNA] (PMID 35279615)
- Lovastatin inhibits the reaction [the compound results in increased expression of TNF mRNA] (PMID 18809656)
- Lovastatin inhibits the reaction [the compound results in increased expression of TNF protein] (PMID 18809656)
- luteolin-7-O-glucuronide inhibits the reaction [the compound results in increased expression of TNF mRNA] (PMID 32187984)
- Luteolin inhibits the reaction [the compound results in increased expression of TNF mRNA] (PMID 19426678)
- Luteolin inhibits the reaction [the compound results in increased expression of TNF protein] (PMID 18720166, 37379125)
- Luteolin inhibits the reaction [the compound results in increased secretion of TNF protein] (PMID 16934226)
- lycium barbarum polysaccharide inhibits the reaction [the compound results in increased expression of TNF protein] (PMID 35099110)
- lycorine inhibits the reaction [the compound results in increased secretion of TNF protein] (PMID 22155741)
- macrosphelide B inhibits the reaction [the compound results in increased secretion of TNF protein] (PMID 37777167)
- macrosphelide J analog inhibits the reaction [the compound results in increased secretion of TNF protein] (PMID 37777167)
- macrosphelide J inhibits the reaction [the compound results in increased secretion of TNF protein] (PMID 37777167)
- malvidin-3-glucoside inhibits the reaction [the compound results in increased expression of TNF protein] (PMID 23731018)
- malvidin inhibits the reaction [the compound results in increased expression of TNF mRNA] (PMID 38135199)
- manganese chloride promotes the reaction [the compound results in increased expression of TNF protein] (PMID 15601679)
- [Manganese co-treated with the compound] results in increased expression of TNF mRNA (PMID 20589745)
- manganese sulfate promotes the reaction [the compound results in increased expression of TNF protein] (PMID 15601679)
- Mangifera indica extract inhibits the reaction [the compound results in increased expression of TNF mRNA] (PMID 15177305)
- Mangifera indica extract inhibits the reaction [the compound results in increased expression of TNF protein] (PMID 15177305)
- mangiferin inhibits the reaction [the compound results in increased expression of TNF mRNA] (PMID 21837981)
- mangiferin inhibits the reaction [the compound results in increased expression of TNF protein] (PMID 15177305)
- Masoprocol inhibits the reaction [the compound results in increased expression of TNF mRNA] (PMID 8186192)
- maytenonic acid inhibits the reaction [the compound results in increased expression of TNF mRNA] (PMID 27751938)
- Melatonin inhibits the reaction [[Galactosamine co-treated with the compound] results in increased expression of TNF protein] (PMID 17602819)
- Melitten inhibits the reaction [the compound results in increased expression of TNF mRNA] (PMID 17570326)
- Memantine inhibits the reaction [the compound results in increased expression of TNF protein] (PMID 34474083)
- Metformin inhibits the reaction [the compound results in increased expression of TNF protein] (PMID 28096963)
- methyldithiocarbamate inhibits the reaction [the compound results in increased secretion of TNF protein] (PMID 19339665)
- [Methylene Chloride co-treated with Biliverdine] inhibits the reaction [[the compound co-treated with Galactosamine] results in increased expression of TNF protein] (PMID 15486963)
- Mevalonic Acid inhibits the reaction [Simvastatin promotes the reaction [[the compound co-treated with TNF] results in increased abundance of Nitric Oxide]] (PMID 17729120)
- [Midazolam co-treated with the compound] affects the expression of TNF protein (PMID 37330271)
- MK615 extract inhibits the reaction [the compound results in increased secretion of TNF protein] (PMID 1970628)
- [Monocrotaline co-treated with the compound] results in increased secretion of TNF protein (PMID 21327618)
- monotropein inhibits the reaction [the compound results in increased expression of TNF mRNA] (PMID 23261679)
- monotropein inhibits the reaction [the compound results in increased expression of TNF protein] (PMID 23261679)
- morin inhibits the reaction [[the compound co-treated with Thioglycolates] results in increased expression of TNF mRNA] (PMID 22698256)
- morin inhibits the reaction [the compound results in increased expression of TNF mRNA] (PMID 22698256)
- morin inhibits the reaction [the compound results in increased secretion of TNF protein] (PMID 22698256)
- morroniside inhibits the reaction [the compound results in increased expression of TNF mRNA] (PMID 35279615)
- N-(1,2,3,5,6,7-hexahydro-S-indacen-4-ylcarbamoyl)-4-(2-hydroxy-2-propanyl)-2-furansulfonamide inhibits the reaction [[the compound co-treated with bavachinin] results in increased expression of TNF protein] (PMID 38969277)
- N'-(2-phenylallyl)hydrazine inhibits the reaction [the compound results in increased expression of TNF protein] (PMID 16081681)
- N-(4-O-glycerol-3-methoxybenzyl)nonivamide inhibits the reaction [the compound results in increased expression of TNF protein] (PMID 17855475)
- Naloxone inhibits the reaction [the compound results in increased expression of TNF protein] (PMID 17084265)
- narciclasine inhibits the reaction [the compound results in increased expression of TNF mRNA] (PMID 30738987)
- naringenin inhibits the reaction [the compound results in increased expression of TNF] (PMID 18720166)
- naringin inhibits the reaction [the compound results in increased expression of TNF] (PMID 16137700)
- naringin inhibits the reaction [the compound results in increased expression of TNF mRNA] (PMID 16137700)
- N-bromotaurine inhibits the reaction [the compound results in increased secretion of TNF protein] (PMID 15723204)
- N-chlorotaurine inhibits the reaction [the compound results in increased secretion of TNF protein] (PMID 15723204)
- NCX 6560 inhibits the reaction [the compound results in increased secretion of TNF protein] (PMID 17632098)
- Niclosamide inhibits the reaction [the compound results in increased secretion of TNF protein] (PMID 24561310)
- Nicotine inhibits the reaction [the compound results in increased expression of TNF mRNA] (PMID 24095726)
- Nicotine inhibits the reaction [the compound results in increased expression of TNF protein] (PMID 24095726)
- nimesulide inhibits the reaction [[Galactosamine co-treated with the compound] results in increased expression of TNF mRNA] (PMID 22107987)
- nimesulide inhibits the reaction [the compound results in increased expression of TNF mRNA] (PMID 19931610)
- nitrofen inhibits the reaction [the compound results in increased expression of TNF protein] (PMID 15256756)
- Nocodazole inhibits the reaction [the compound results in increased expression of TNF mRNA] (PMID 33377310)
- Nocodazole inhibits the reaction [the compound results in increased expression of TNF protein] (PMID 33377310)
- nonylphenol inhibits the reaction [the compound results in increased expression of TNF protein] (PMID 28168795)
- notoginsenoside R1 inhibits the reaction [the compound results in increased expression of TNF mRNA] (PMID 23170834, 25472953)
- notoginsenoside R1 inhibits the reaction [the compound results in increased expression of TNF protein] (PMID 23170834)
- N-(oxo-5,6-dihydrophenanthridin-2-yl)-N,N-dimethylacetamide hydrochloride inhibits the reaction [the compound results in increased expression of TNF protein] (PMID 11818323, 24476502)
- N-(oxo-5,6-dihydrophenanthridin-2-yl)-N,N-dimethylacetamide hydrochloride inhibits the reaction [the compound results in increased secretion of TNF protein] (PMID 27984176)
- NSC 23766 inhibits the reaction [the compound results in increased expression of TNF mRNA] (PMID 21511011)
- nuciferine inhibits the reaction [the compound results in increased expression of TNF mRNA] (PMID 29311940, 30145653)
- nuciferine inhibits the reaction [the compound results in increased expression of TNF protein] (PMID 30145653)
- nuciferine inhibits the reaction [the compound results in increased secretion of TNF protein] (PMID 29311940)
- NVP ABE171 inhibits the reaction [the compound results in increased secretion of TNF protein] (PMID 11907180)
- Oligopeptides inhibits the reaction [the compound results in increased expression of TNF mRNA] (PMID 22154906)
- Oligopeptides inhibits the reaction [the compound results in increased secretion of TNF protein] (PMID 22154906)
- [Organic Chemicals co-treated with the compound] affects the expression of TNF mRNA (PMID 32339640)
- Organoselenium Compounds results in decreased susceptibility to [the compound results in increased expression of TNF mRNA] (PMID 20883674)
- oxymatrine inhibits the reaction [the compound results in increased expression of TNF mRNA] (PMID 23568217)
- [Ozone co-treated with the compound] results in increased expression of TNF protein (PMID 18929643)
- palmatine inhibits the reaction [the compound results in increased expression of TNF protein] (PMID 36169195, 37815058)
- palmatine inhibits the reaction [the compound results in increased secretion of TNF protein] (PMID 35997646)
- [Palmitates co-treated with the compound] results in increased expression of TNF protein (PMID 29864471)
- panaxytriol inhibits the reaction [the compound results in increased expression of TNF mRNA] (PMID 33602508)
- Particulate Matter promotes the reaction [[Palmitates co-treated with the compound] results in increased expression of TNF protein] (PMID 29864471)
- PCB 180 inhibits the reaction [the compound results in increased expression of and results in increased secretion of TNF protein] (PMID 26141388)
- PCB 180 inhibits the reaction [the compound results in increased expression of TNF mRNA] (PMID 26141388)
- PCB 180 inhibits the reaction [the compound results in increased secretion of TNF protein] (PMID 26141388)
- pelargonidin inhibits the reaction [the compound results in increased expression of TNF] (PMID 18720166)
- Pentobarbital inhibits the reaction [the compound results in increased expression of TNF mRNA] (PMID 17545946)
- Pentobarbital inhibits the reaction [the compound results in increased secretion of TNF protein] (PMID 17545946)
- Pentoxifylline inhibits the reaction [the compound results in increased expression of TNF mRNA] (PMID 15711975)
- Pentoxifylline inhibits the reaction [the compound results in increased expression of TNF protein] (PMID 15601679, 15711975)
- Pentoxifylline inhibits the reaction [manganese chloride promotes the reaction [the compound results in increased expression of TNF protein]] (PMID 15601679)
- [Pertussis Toxin co-treated with Dithiothreitol] inhibits the reaction [Aspirin inhibits the reaction [the compound results in increased expression of TNF mRNA]] (PMID 9281604)
- Pertussis Toxin promotes the reaction [the compound results in increased expression of TNF protein] (PMID 21255617)

Compound: Lipopolysaccharides (MeSH D008070)
